A human disease entry

Genes
(BHD1) FLCN (folliculin)
(BHD2) PRDM10 (PR/SET domain 10)

Pathways
mTOR signaling pathway (hsa04150)

Networks
mTOR signaling (nt06522)

The disease described above: Birt-Hogg-Dube syndrome
KEGG disease H00818
Category: Congenital malformation

Birt-Hogg-Dube syndrome (BHD) is an autosomal dominant condition characterized by skin fibrofolliculomas, multiple pulmonary cysts, and renal cancer. Skin lesions usually appear after the age of 20 years with multiple white papules in the midface. The disease is caused by mutations in the FLCN gene coding for folliculin.

Classification
Human diseases in ICD-11 classification > 20 Developmental anomalies > Multiple developmental anomalies or syndromes > LD27  Syndromes with skin or mucosal anomalies as a major feature
Pathway-based classification of diseases > Signal transduction > nt06522  mTOR signaling

Cross-references
ICD-11: LD27.5
MeSH: D058249
OMIM: 135150 620459

References
Menko FH et al. Birt-Hogg-Dube syndrome: diagnosis and management. Lancet Oncol 10:1199-206 (2009) doi:10.1016/S1470-2045(09)70188-3
Nickerson ML et al. Mutations in a novel gene lead to kidney tumors, lung wall defects, and benign tumors of the hair follicle in patients with the Birt-Hogg-Dube syndrome. Cancer Cell 2:157-64 (2002) PMID:12204536 [FLCN]
van de Beek I et al. PRDM10 directs FLCN expression in a novel disorder overlapping with Birt-Hogg-Dube syndrome and familial lipomatosis. Hum Mol Genet 32:1223-1235 (2023) PMID:36440963 [PRDM10]
